Pathway figure: p38 in cardiovascular regeneration
Paper: p38 MAPK Pathway in the Heart: New Insights in Health and Disease. Rafael Romero-Becerra, et al. Int J Mol Sci. 2020 Oct;21(19):7412. PMC7582802, F1
Candidate Homo sapiens genes, from OCR of the figure and alias matching: MAPK14, CCNA1, CCNA2, CEBPE, CRIP1, CSRP1, ECT2, CDK1, POLD1, IFI27, PSMD9, ZNRD2, DCTN6, TMED7, H3P23, FGF1, MYOD1

Caption: p38 in cardiovascular regeneration. (A) p38α blocks cardiovascular regeneration by inhibiting the expression of genes involved in cardiomyocyte proliferation and regeneration, such as Ect2, Crp1, ki67, cdc2, cyclin A, and p27, and reducing Rb phosphorylation to block cell-cycle progression. FGF1 stimulation has the opposite effect. (B) p38γ activates differentiation and myogenesis in satellite cells by phosphorylating MyoD and activating proliferation. p38α prevents p38γ activation in satellite cells, blocking regeneration. ↑ increase, ↓ decrease.
